EBI3 (Epstein-Barr virus induced 3)
Signalling relations curated in SPIKE. Organism: Homo sapiens.

- Interacts with: MDFI (IP) [PMID 16189514, 16713569]; SMAD3 (IP) [PMID 15231748, 16189514]